Curated chemical-gene interactions, Comparative Toxicogenomics Database
Organism: Rattus norvegicus

Interactions in context:
- VKORC1 protein mutant form results in decreased susceptibility to the compound (PMID 19890940)

Compound: Anticoagulants (MeSH D000925)
